Pathway figure: Activation of the Integrated Stress Response and ER Stress Protect from Fluorizoline-Induced Apoptosis in HEK293T and U2OS Cell Lines
Paper: Activation of the Integrated Stress Response and ER Stress Protect from Fluorizoline-Induced Apoptosis in HEK293T and U2OS Cell Lines. José Saura-Esteller, et al. Int J Mol Sci. 2021 Jun;22(11):6117. PMC8201103, F7
Possible Homo sapiens genes, matched automatically to the figure's text: XBP1, EIF2A, PHB2, PHB1, ATF4, BAX
Possible Mus musculus genes, matched automatically to the figure's text: Xbp1, Eif2a, Phb2, Phb1, Atf4, Bax

Caption: Schematic representation of the pathways involved in the response to fluorizoline in HEK293T and U2OS. The Prohibitin-binding compound fluorizoline triggers the intrinsic pathway of apoptosis through alterations in the expression of BH3-only proteins, such as NOXA. This compound causes increased ER stress leading to the activation of the ISR and increases of ATF4 and CHOP, which have a pro-survival role in the cell types analyzed in the present study. However, this pathway could also explain the modulation of BH3-only protein expression. Fluorizoline can trigger increases in calcium concentration in the cytosol and the mitochondria that are required for the activation of apoptosis, as pre-treatment with calcium chelators, such as BAPTA-AM, can prevent the activation of the ISR, the increase in NOXA expression, and apoptosis in U2OS cells. Grey lines indicate positive regulation; red lines indicate negative regulation. Solid lines indicate described events; dotted lines indicate proposed events.
